EC 3.1.1.3: triacylglycerol lipase (BRENDA) (part 13 of 23)
Reaction: triacylglycerol + H2O = diacylglycerol + a carboxylate
Renaturation in Ralstonia sp.: refolding of wild-type LipA from inclusion bodies solublized by 8 M urea, refolded with a 56-amino acid truncated chaperone DELTALipBHis6 at 4°C for 24 h in water in a ratio of 1:1 [Quyen 2005]
Names used in Ralstonia sp.: LipA [Quyen 2005]; lipase [Quyen 2005]

Protein in uncultured bacterium: Q3YJM9 (isolated from Baltic Sea soft-bottom sediment samples) [Hardeman 2007]; B6VGJ3 [Sharma 2012]
Reaction and mechanism in uncultured bacterium: triacylglycerol + H2O = diacylglycerol + a carboxylate (the enzyme possesses a putative active site, GDSAG, a catalytic triad, formed by Ser148, Glu242 and His272, and a HGG motif) [Hardeman 2007]
Substrates and products in uncultured bacterium: 1,2-di-O-lauryl-rac-glycero-3-glutaric acid 6'-methylresorufin ester + H2O -> ? (chromogenic substrate) [Hardeman 2007]; 4-nitrophenyl caprylate + H2O -> 4-nitrophenol + caprylate [Hardeman 2007]; 4-nitrophenyl decanoate + H2O -> 4-nitrophenol + decanoate [Hardeman 2007]; 4-nitrophenyl laurate + H2O -> 4-nitrophenol + laurate [Hardeman 2007]; 4-nitrophenyl myristate + H2O -> 4-nitrophenol + myristate [Hardeman 2007]; 4-nitrophenylbutyrate + H2O -> 4-nitrophenol + butyrate [Hardeman 2007]; the lipase hydrolyses 4-nitrophenyl esters of fatty acids with chain lengths up to C14 [Hardeman 2007]; tributyrin + H2O -> dibutyrin + butyrate [Hardeman 2007]; 4-nitrophenyl decanoate + H2O -> 4-nitrophenol + decanoate (about 25% activity compared to 4-nitrophenyl laurate) [Sharma 2012]; 4-nitrophenyl laurate + H2O -> 4-nitrophenol + laurate (highest activity (100%)) [Sharma 2012]; 4-nitrophenyl myristate + H2O -> 4-nitrophenol + myristate (about 50% activity compared to 4-nitrophenyl laurate) [Sharma 2012]; 4-nitrophenyl octanoate + H2O -> 4-nitrophenol + octanoate (about 3% activity compared to 4-nitrophenyl laurate) [Sharma 2012]; 4-nitrophenyl palmitate + H2O -> 4-nitrophenol + palmitate (about 18% activity compared to 4-nitrophenyl laurate) [Sharma 2012]; 4-nitrophenyl stearate + H2O -> 4-nitrophenol + stearate (about 6% activity compared to 4-nitrophenyl laurate) [Sharma 2012]; no activity with 4-nitrophenyl butyrate and 4-nitrophenyl propionate [Sharma 2012]
Metals and ions in uncultured bacterium: Ca2+ (163% activity at 0.1 mM) [Sharma 2012]; Co2+ (124% activity at 0.1 mM) [Sharma 2012]; Li+ (112% activity at 0.1 mM) [Sharma 2012]; Zn2+ (162% activity at 0.1 mM) [Sharma 2012]
Inhibitors (-) in uncultured bacterium: Ca2+ (49% residual activity at 1 mM) [Sharma 2012]; Cu2+ (complete inhibition at 0.1 mM) [Sharma 2012]; diethyl dicarbonate (complete inhibition at 0.1 mM) [Sharma 2012]; Hg2+ (complete inhibition at 0.1 mM) [Sharma 2012]; Li+ (88% residual activity at 1 mM) [Sharma 2012]; Mg2+ (62% residual activity at 0.1 mM) [Sharma 2012]; Mn2+ (92% residual activity at 1 mM) [Sharma 2012]; not inhibited by phenylmethylsulfonyl fluoride, eserine, and SDS [Sharma 2012]; Triton X-100 (the protein retains about 70% activity with Triton X-100) [Sharma 2012]; Zn2+ (58% residual activity at 1 mM) [Sharma 2012]
KM in uncultured bacterium: 0.22 mM for 4-nitrophenyl butyrate (pH 7.2-7.3, 10°C) [Hardeman 2007]; 0.32 mM for 4-nitrophenyl butyrate (pH 7.2-7.3, 20°C) [Hardeman 2007]; 0.00073 mM for 4-nitrophenyl laurate (pH 8.0, 50°C) [Sharma 2012]
kcat in uncultured bacterium: 569 s-1 for 4-nitrophenyl laurate (pH 8.0, 50°C) [Sharma 2012]
Specific activity in uncultured bacterium: 33 µmol/min/mg (enzyme from supernatant, using 4-nitrophenyl laurate as substrate, at pH 8.0, 50°C) [Sharma 2012]; 2022 µmol/min/mg (enzyme after 61fold purification, using 4-nitrophenyl laurate as substrate, at pH 8.0, 50°C) [Sharma 2012]
Subunits in uncultured bacterium: x * 43000, calculated from amino acid sequence [Sharma 2012]
Molecular weight in uncultured bacterium: 43000 Da (x * 43000, calculated from amino acid sequence) [Sharma 2012]
pH optimum in uncultured bacterium: 7.2-7.3 (assay at) [Hardeman 2007]; 9 [Sharma 2012]
Temperature optimum in uncultured bacterium: 35 °C (substrate 4-nitrophenyl butyrate) [Hardeman 2007]; 50 °C [Sharma 2012]
Temperature range in uncultured bacterium: 5-40 °C (33% of maximal activity at 5°C, 44% at 10°C, rapid decrease in activity above 40°C) [Hardeman 2007]
pH stability in uncultured bacterium: 7-11 (the enzyme is completely stable at pH 8.0 and 9.0 when incubated at 22°C for 1 h, while nearly 50% enzyme activity is retained at pH 7.0, 10.0 and 11.0) [Sharma 2012]
Thermal stability in uncultured bacterium: 25-40 °C (h1Lip1 is unstable at 25°C and inactivated at 40°C with t1/2 of below 5 min) [Hardeman 2007]; 40-60 °C (the enzyme shows thermal stability up to 40°C without any loss of enzyme activity. Nearly 80% enzyme activity is retained at 50°C even after incubation for 75 min. However, above 50°C the enzyme displays thermal instability. At 55°C, enzyme activity almost reduces to 50, 44 and 32% after incubation for 45, 60 and 75 min, respectively. The half life of the enzyme is 5 min at 60°C) [Sharma 2012]
Organic solvents in uncultured bacterium: Acetone (the enzyme displays 100% activity in presence of 30% (v/v) acetone) [Sharma 2012]; hexane (the enzyme displays 100% activity in presence of 30% (v/v) n-hexane) [Sharma 2012]
Cloning in uncultured bacterium: construction and screening of a metagenomic library, DNA and amino acid sequence determination and analysis of ORF and promoter region, overexpression using a copy control fosmid vector in Escherichia coli, the fosmid is isolated using alkaline minipreps according to the protocol for Bacterial Artificial Chromosomes minipreparations [Hardeman 2007]; expressed in Escherichia coli M15 cells [Sharma 2012]
Purification in uncultured bacterium: ammonium sulfate precipitation and phenyl Sepharose column chromatography [Sharma 2012]
Names used in uncultured bacterium: h1Lip1 [Hardeman 2007]; lipase [Hardeman 2007, Sharma 2012]; low-temperature-active lipase [Hardeman 2007]

Protein in Weizmannia coagulans: studied in [Kumar 2005, Kanwar 2006]
Substrates and products in Weizmannia coagulans: 4-nitrophenyl acetate + H2O -> 4-nitrophenol + acetate [Kumar 2005]; 4-nitrophenyl caprylate + H2O -> 4-nitrophenol + caprylate [Kumar 2005]; 4-nitrophenyl formate + H2O -> 4-nitrophenol + formate [Kumar 2005]; 4-nitrophenyl laurate + H2O -> 4-nitrophenol + laurate [Kumar 2005]; 4-nitrophenyl palmitate + H2O -> 4-nitrophenol + palmitate (best substrate) [Kumar 2005]; substrate specificity, the enzyme shows preference for triacylglyceride substrates with long fatty acid chains [Kumar 2005]; 4-nitrophenyl octanoate + H2O -> 4-nitrophenol + octanoate [Kanwar 2006]; 4-nitrophenyl palmitate + H2O -> 4-nitrophenol + palmitate [Kanwar 2006]
Metals and ions in Weizmannia coagulans: Fe3+ (activates) [Kumar 2005]; Hg2+ (highly activating) [Kumar 2005]; K+ (activates) [Kumar 2005]; Mg2+ (activates) [Kumar 2005]; no effect by Na+ [Kumar 2005]; Al3+ (activates at 1 mM) [Kanwar 2006]; Ca2+ (activates at 1 mM) [Kanwar 2006]; Fe3+ (activates at 1 mM) [Kanwar 2006]; Hg2+ (activates at 1 mM) [Kanwar 2006]; Mg2+ (activates at 1 mM) [Kanwar 2006]; enzyme activity is not affected by Na+, K+, and Cu2+ at 1-10 mM [Kanwar 2006]
Inhibitors (-) in Weizmannia coagulans: Al3+ (slight inhibition) [Kumar 2005]; Co2+ (complete inhibition) [Kumar 2005]; Mn2+ (complete inhibition) [Kumar 2005]; Zn2+ (complete inhibition) [Kumar 2005]; Co2+ [Kanwar 2006]; EDTA (reversible by Hg2+ and Al3+) [Kanwar 2006]; Na-molybdate (inhibits slightly at 1 mM) [Kanwar 2006]; PMSF (98% nhibition at 15 mM) [Kanwar 2006]; Zn2+ [Kanwar 2006]
KM in Weizmannia coagulans: 28 mM for 4-nitrophenyl palmitate (pH 8.5, 45°C) [Kanwar 2006]
Specific activity in Weizmannia coagulans: 4.8 µmol/min/mg (purified enzyme) [Kumar 2005]; 1.98 µmol/min/mg (purified enzyme, substrate 4-nitrophenyl palmitate) [Kanwar 2006]
Localisation in Weizmannia coagulans: extracellular [Kumar 2005, Kanwar 2006]
Source tissue in Weizmannia coagulans: optimization of culture conditions, overview, optimal enzyme production at 55°C, pH 8.5 on mustard oil as carbon source and peptone/yeast extract, ratio 1:1, as nitrogen sources [Kumar 2005]
Subunits in Weizmannia coagulans: x * 31000, SDS-PAGE [Kumar 2005]; x * 103000, SDS-PAGE [Kanwar 2006]
Molecular weight in Weizmannia coagulans: 31000 Da (x * 31000, SDS-PAGE) [Kumar 2005]; 103000 Da (x * 103000, SDS-PAGE) [Kanwar 2006]
pH optimum in Weizmannia coagulans: 8.5 [Kumar 2005, Kanwar 2006]
pH range in Weizmannia coagulans: 7-9.3 [Kumar 2005]
Temperature optimum in Weizmannia coagulans: 55 °C [Kumar 2005]; 45 °C [Kanwar 2006]
pH stability in Weizmannia coagulans: 7-10.5 (purified enzyme, stable) [Kumar 2005]
Thermal stability in Weizmannia coagulans: 55 °C (half-life is 2 h) [Kumar 2005]; 60 °C (half-life is 30 min) [Kumar 2005]; 70 °C (purified enzyme, 75% remaining activity after 20 min) [Kumar 2005]; 25 °C (purified enzyme, 20 min, 25% remaining activity) [Kanwar 2006]; 35 °C (purified enzyme, 20 min, 63% remaining activity) [Kanwar 2006]; 45 °C (purified enzyme, 20 min, complete stable) [Kanwar 2006]; 55 °C (purified enzyme, 20 min, 79% remaining activity) [Kanwar 2006]
Purification in Weizmannia coagulans: 40fold to homogeneity by ammonium sulfate fractionation and ion exchange chromatography [Kumar 2005]; native extracellular enzyme 76.4fold by anion exchange and hydrophobic interaction chromatography to homogeneity [Kanwar 2006]
Names used in Weizmannia coagulans: alkaline lipase [Kumar 2005]; lipase [Kumar 2005]; extra-cellular metallolipase [Kanwar 2006]

Protein in Candida albicans: studied in [Lan 2011]
Substrates and products in Candida albicans: 4-nitrophenyl butyrate + H2O -> 4-nitrophenol + butyrate [Lan 2011]; 4-nitrophenyl caprylate + H2O -> 4-nitrophenol + caprylate (highest activity of mutant enzyme S154L/S293L) [Lan 2011]; 4-nitrophenyl laurate + H2O -> 4-nitrophenol + laurate (lowest activity of mutant enzyme S154L/S293L) [Lan 2011]; 4-nitrophenyl palmitate + H2O -> 4-nitrophenol + palmitate [Lan 2011]; the enzyme also uses olive oil and safflower oil as substrates [Lan 2011]
Metals and ions in Candida albicans: Zn2+ (Zn2+ increases the recombinant lipase activity at 1 mM to 119.22% or at 5 mM to 115.19%) [Lan 2011]
Inhibitors (-) in Candida albicans: Ba2+ (77.22% residual activity at 5 mM) [Lan 2011]; Ca2+ (72.04% residual activity at 5 mM) [Lan 2011]; Cu2+ (78.35% residual activity at 5 mM) [Lan 2011]; EDTA (65.41% residual activity at 5 mM) [Lan 2011]; Fe2+ (strong inhibition with residual activity of 20.27% at 5 mM) [Lan 2011]; Fe3+ (strong inhibition with residual activity of 35.11% at 5 mM) [Lan 2011]; Hg2+ (strong inhibition with residual activity of 13.19% at 5 mM) [Lan 2011]; Li+ (92.24% residual activity at 5 mM) [Lan 2011]; Mg2+ (94.49% residual activity at 1 mM) [Lan 2011]; Mn2+ (90.66% residual activity at 5 mM) [Lan 2011]; Ni2+ (92.24% residual activity at 5 mM) [Lan 2011]; phenylmethylsulfonyl fluoride (38.54% residual activity 5 mM) [Lan 2011]; SDS (SDS sharply decreases the lipase activity by 85% at 0.1% (w/v)) [Lan 2011]; Triton X-100 (48.55% residual activity at 0.1% (v/v)) [Lan 2011]; Tween 20 (82.52% residual activity at 0.1% (v/v)) [Lan 2011]; Tween 80 (57.24% residual activity at 0.1% (v/v)) [Lan 2011]
KM in Candida albicans: 0.27 mM for 4-nitrophenyl caprylate (mutant enzyme S154L/S293L, at pH 6.0 and 25°C) [Lan 2011]; 0.36 mM for 4-nitrophenyl palmitate (mutant enzyme S154L/S293L, at pH 6.0 and 25°C) [Lan 2011]; 0.41 mM for 4-nitrophenyl butyrate (mutant enzyme S154L/S293L, at pH 6.0 and 25°C) [Lan 2011]; 0.5 mM for 4-nitrophenyl laurate (mutant enzyme S154L/S293L, at pH 6.0 and 25°C) [Lan 2011]
kcat in Candida albicans: 9.41 s-1 for 4-nitrophenyl laurate (mutant enzyme S154L/S293L, at pH 6.0 and 25°C) [Lan 2011]; 31.59 s-1 for 4-nitrophenyl palmitate (mutant enzyme S154L/S293L, at pH 6.0 and 25°C) [Lan 2011]; 54.18 s-1 for 4-nitrophenyl butyrate (mutant enzyme S154L/S293L, at pH 6.0 and 25°C) [Lan 2011]; 55.12 s-1 for 4-nitrophenyl caprylate (mutant enzyme S154L/S293L, at pH 6.0 and 25°C) [Lan 2011]
kcat/KM in Candida albicans: 18.58 mM-1 s-1 for 4-nitrophenyl laurate (mutant enzyme S154L/S293L, at pH 6.0 and 25°C) [Lan 2011]; 86.86 mM-1 s-1 for 4-nitrophenyl palmitate (mutant enzyme S154L/S293L, at pH 6.0 and 25°C) [Lan 2011]; 131 mM-1 s-1 for 4-nitrophenyl butyrate (mutant enzyme S154L/S293L, at pH 6.0 and 25°C) [Lan 2011]; 203.4 mM-1 s-1 for 4-nitrophenyl caprylate (mutant enzyme S154L/S293L, at pH 6.0 and 25°C) [Lan 2011]
Variants in Candida albicans: S154L (the mutation results in loss of enzyme expression) [Lan 2011]; S154L/S293L (the mutant exhibits a preference for the short- and medium-chain length 4-nitrophenyl (C4 and C8 acyl group) esters rather than the long chain length 4-nitrophenyl esters (C12, C16 and C18 acyl group), the pure Lip5 double mutant is stable at pH 5.0-9.0 and at temperatures ranging from 15-35°C) [Lan 2011]; S293L (the mutation causes a marked reduction in the lipase activity) [Lan 2011]
Subunits in Candida albicans: x * 50000, S154L and S154L/S293L mutant enzymes [Lan 2011]
Molecular weight in Candida albicans: 50000 Da (x * 50000, S154L and S154L/S293L mutant enzymes) [Lan 2011]
pH optimum in Candida albicans: 5-6 (the recombinant lipase displays the highest activity at pH 5.0 and 6.0) [Lan 2011]
Temperature optimum in Candida albicans: 15-25 °C (the recombinant lipase displays the highest activity at 15 and 25°C) [Lan 2011]
Temperature range in Candida albicans: 5-25 °C (the recombinant lipase maintains more than 70% of the maximum activity at 35°C. Even at a lower temperature of 5°C, the recombinant lipase still retains more than 50% of the maximal activity) [Lan 2011]
pH stability in Candida albicans: 4-9 (the Lip5-double mutant activity exhibits stable within the pH range of 5.0-9.0, and it remains more than 60% of maximal activity. The recombinant lipase sharply loses its activity when incubated at pH 4.0, and only preserves 26% activity after 12 h of incubation) [Lan 2011]
Thermal stability in Candida albicans: 15-45 °C (the Lip5 double mutant shows good thermostability over a range of temperature from 15°C to 45°C, with more than 60% of maximal activity retained after 2 h incubation. However, the stability of recombinant lipase decreases at 55°C, with 23.86% residual activity after incubation for 2 h) [Lan 2011]
Organic solvents in Candida albicans: Acetone (the residual activities of Lip5 double mutant remains at 44.76% after incubation for 1 h in 30% (v/v) acetone) [Lan 2011]; Ethanol (the residual activities of Lip5 double mutant remains at 24.32% after incubation for 1 h in 30% (v/v) ethanol) [Lan 2011]; isopropanol (lipase activity is almost lost (4.59% residual activity) in the presence of 30% (v/v) isopropanol) [Lan 2011]; Methanol (the residual activities of Lip5 double mutant remains at 48.23% after incubation for 1 h in 30% (v/v) methanol) [Lan 2011]
Cloning in Candida albicans: mutant enzymes S154L and S154L/S293L are expressed in Pichia pastoris, no obvious expression is observed from wild type and the S293L mutant enzymes [Lan 2011]
Purification in Candida albicans: ammonium sulfate precipitation and Q Sepharose column chromatography [Lan 2011]
Names used in Candida albicans: Lip5 [Lan 2011]; lipase [Lan 2011]

Protein in Acinetobacter baylyi: studied in [Uttatree 2010]
Substrates and products in Acinetobacter baylyi: 4-nitrophenyl acetate + H2O -> 4-nitrophenol + acetate (about 30% activity compared to 4-nitrophenyl caprate) [Uttatree 2010]; 4-nitrophenyl butyrate + H2O -> 4-nitrophenol + butyrate (about 65% activity compared to 4-nitrophenyl caprate) [Uttatree 2010]; 4-nitrophenyl caprate + H2O -> 4-nitrophenol + caprate (best substrate) [Uttatree 2010]; 4-nitrophenyl caprylate + H2O -> 4-nitrophenol + caprylate (about 85% activity compared to 4-nitrophenyl caprate) [Uttatree 2010]; 4-nitrophenyl laurate + H2O -> 4-nitrophenol + laurate (about 90% activity compared to 4-nitrophenyl caprate) [Uttatree 2010]; 4-nitrophenyl myristate + H2O -> 4-nitrophenol + myristate (about 50% activity compared to 4-nitrophenyl caprate) [Uttatree 2010]; 4-nitrophenyl palmitate + H2O -> 4-nitrophenol + palmitate (about 40% activity compared to 4-nitrophenyl caprate) [Uttatree 2010]; 4-nitrophenyl stearate + H2O -> 4-nitrophenol + stearate (about 35% activity compared to 4-nitrophenyl caprate) [Uttatree 2010]; the enzyme 11folds favorably catalyzes the hydrolysis of rice bran oil, sesame oil, and coconut oil in comparison to palm oil. The transesterification activity of palm oil to fatty acid methyl esters reveals 31.64% after 48h. Wasting palm oil shows the highest activity among all oil substrates tested (about 1300% activity compared to palm oil). COmpared to palm oil, the enzyme shows about 150% activity with sunflower oil, about 150% activity with safflower oil, about 300% activity with canola oil, about 300% activity with olive oil, about 100% activity with soybean oil, and about 600% activity with camellia tea oil [Uttatree 2010]
Metals and ions in Acinetobacter baylyi: Mg2+ (265% activity at 1 mM) [Uttatree 2010]; no significant effect is found in the presence of Ca2+ and Li+ [Uttatree 2010]; Na+ (214% activity at 1 mM) [Uttatree 2010]
Activators (+) in Acinetobacter baylyi: phenylmethylsulfonyl fluoride (163% activity at 1 mM) [Uttatree 2010]
Inhibitors (-) in Acinetobacter baylyi: Ag+ (56% residual activity at 1 mM) [Uttatree 2010]; Ba2+ (69% residual activity at 1 mM) [Uttatree 2010]; dithiothreitol (86% residual activity at 1 mM) [Uttatree 2010]; EDTA (complete inhibition at 1 mM) [Uttatree 2010]; Fe2+ (complete inhibition at 1 mM) [Uttatree 2010]; Hg2+ (77% residual activity at 1 mM) [Uttatree 2010]; K+ (39% residual activity at 1 mM) [Uttatree 2010]; Mn2+ (complete inhibition at 1 mM) [Uttatree 2010]; Ni2+ (60% residual activity at 1 mM) [Uttatree 2010]; SDS (complete inhibition at 1% (w/v)) [Uttatree 2010]; Triton X-100 (complete inhibition at 1% (w/v)) [Uttatree 2010]; Tween 80 (4% residual activity at 1% (v/v)) [Uttatree 2010]; Zn2+ (67% residual activity at 1 mM) [Uttatree 2010]
Specific activity in Acinetobacter baylyi: 5.62 µmol/min/mg (cell-free crude extract, at pH 8.0 and 60°C) [Uttatree 2010]; 123 µmol/min/mg (after 21.89fold purification, at pH 8.0 and 60°C) [Uttatree 2010]
Subunits in Acinetobacter baylyi: x * 30000, SDS-PAGE [Uttatree 2010]
Molecular weight in Acinetobacter baylyi: 30000 Da (x * 30000, SDS-PAGE) [Uttatree 2010]
pH optimum in Acinetobacter baylyi: 8 [Uttatree 2010]
pH range in Acinetobacter baylyi: 5-10 (the relative activity increases gradually from pH 5.0 to 7.0. The residual activity increases steeply and reaches the maximum at pH 8.0 as well as decreases steeply after maximum. No lipase activity is observed after pH 10.0) [Uttatree 2010]
Temperature optimum in Acinetobacter baylyi: 60 °C [Uttatree 2010]
Temperature range in Acinetobacter baylyi: 20-100 °C (the lipase activity is raised gradually from 20 to 50°C and then increases steeply and reaches to the maximum at 60°C as well as decreases steeply after maximum. From 70 to 90°C, the lipase activities reduce very slightly and it loses all activity at 100°C) [Uttatree 2010]
pH stability in Acinetobacter baylyi: 6-9 [Uttatree 2010]
Thermal stability in Acinetobacter baylyi: 60-80 °C (the enzyme retains more than 80% of initial activity after 6 h at 60-80°C) [Uttatree 2010]
Organic solvents in Acinetobacter baylyi: acetonitrile (66% activity at 50% (v/v)) [Uttatree 2010]; benzene (the enzyme is highly resistant to 50% (v/v) benzene) [Uttatree 2010]; Butanol (60% activity at 50% (v/v)) [Uttatree 2010]; DMSO (92% activity at 50% (v/v)) [Uttatree 2010]; Ethanol (60% activity at 50% (v/v)) [Uttatree 2010]; hexane (72% activity at 50% (v/v)) [Uttatree 2010]; isoamyl alcohol (the enzyme is highly resistant to 50% (v/v) isoamylalcohol (108% activity)) [Uttatree 2010]; isopropanol (59% activity at 50% (v/v)) [Uttatree 2010]; Methanol (64% activity at 50% (v/v)) [Uttatree 2010]; n-decane (75% activity at 50% (v/v)) [Uttatree 2010]; n-heptane (92% activity at 50% (v/v)) [Uttatree 2010]; n-hexadecane (81% activity at 50% (v/v)) [Uttatree 2010]
Purification in Acinetobacter baylyi: ammonium sulfate precipitation and Sephadex G-75 gel filtration [Uttatree 2010]
Names used in Acinetobacter baylyi: lipase [Uttatree 2010]

Protein in Saccharomyces cerevisiae: gene YMR313c, enzyme Tgl3p [Athenstaedt 2003]; isozymes Tgl4p and Tgl5p [Athenstaedt 2005]; studied in [Kurat 2009, Schmidt 2013, Ploier 2013, Koch 2014]
Natural substrates and products in Saccharomyces cerevisiae: triacylglycerol + H2O -> diacylglycerol + a carboxylate [Athenstaedt 2003, Ploier 2013, Koch 2014]; the enzyme is required for mobilization of triacylglycerides stored in lipid particles, overview [Athenstaedt 2005]; trimyristin + H2O -> dimyristin + myristate [Athenstaedt 2005]; tripalmitin + H2O -> dipalmitin + palmitate [Athenstaedt 2005]
Substrates and products in Saccharomyces cerevisiae: 1,2,3-trihexaicosanoylglycerol + H2O -> 1,2-dihexaicosanoylglycerol + hexaicosanoate [Athenstaedt 2005]; substrate specificity of isozymes, overview [Athenstaedt 2005]; trilinolein + H2O -> dilinolein + linoleate [Athenstaedt 2005]; triolein + H2O -> diolein + oleate [Athenstaedt 2005]; tristearin + H2O -> distearin + stearate [Athenstaedt 2005]; triolein + H2O -> ? [Schmidt 2013]; 4-nitrophenyl acetate + H2O -> 4-nitrophenol + acetate [Ploier 2013]; 4-nitrophenyl butyrate + H2O -> 4-nitrophenol + butyrate [Ploier 2013]
Metals and ions in Saccharomyces cerevisiae: Mg2+ [Athenstaedt 2005]
Activators (+) in Saccharomyces cerevisiae: cyclin-dependent kinase 1 (the enzyme is phosphorylated (at Thr675 and Ser890) and activated by cyclin-dependent kinase 1 (Cdk1/Cdc28)) [Kurat 2009]
KM in Saccharomyces cerevisiae: 1.5-2 mM for 4-nitrophenyl butyrate (at pH 7.4 and 30°C) [Ploier 2013]; 3.5 mM for 4-nitrophenyl acetate (at pH 7.4 and 30°C) [Ploier 2013]
Specific activity in Saccharomyces cerevisiae: 0.071 µmol/min/mg (lipid particles, wild-type) [Athenstaedt 2003]; 12.3 µmol/min/mg (purified recombinant His-tagged enzyme) [Athenstaedt 2003]
Expression in Saccharomyces cerevisiae: down-regulated (protein level and stability of the enzyme are markedly reduced in the absence of lipid droplets) [Schmidt 2013]
Localisation in Saccharomyces cerevisiae: lipid particle (exclusively) [Athenstaedt 2003]; lipid droplet (colocalization of isozymes Tgl4p and Tgl5p) [Athenstaedt 2005]; subcellular localization analysis [Athenstaedt 2005]; absent from the endoplasmic reticulum [Kurat 2009]; endoplasmic reticulum (the enzyme present in the endoplasmic reticulum lacks lipolytic as well as acyltransferase activity) [Schmidt 2013]; lipid droplet (the enzyme activity is restricted to lipid droplets) [Schmidt 2013]; endoplasmic reticulum [Koch 2014]; lipid droplet [Koch 2014]
Variants in Saccharomyces cerevisiae: deletion mutant strain DELTAtgl13 shows accumulation of triacylglycerols [Athenstaedt 2003]; S18A (the mutation completely abolishes lipase activity) [Ploier 2013]
Subunits in Saccharomyces cerevisiae: x * 60000, SDS-PAGE [Ploier 2013]
Molecular weight in Saccharomyces cerevisiae: 60000 Da (x * 60000, SDS-PAGE) [Ploier 2013]
pH optimum in Saccharomyces cerevisiae: 8 (assay at) [Athenstaedt 2003, Athenstaedt 2005]
Temperature optimum in Saccharomyces cerevisiae: 30 °C (assay at) [Athenstaedt 2003, Athenstaedt 2005]
Cloning in Saccharomyces cerevisiae: overexpression of His-tagged Tgl13 hybrid in a yeast strain [Athenstaedt 2003]; genes tgl4 and tgl5, DNA and amino acid sequence determination and analysis, expression of His-tagged isozymes in Pichia pastoris, subcellular localization analysis [Athenstaedt 2005]
Purification in Saccharomyces cerevisiae: recombinant hybrid enzyme, to near homogeneity, 174fold [Athenstaedt 2003]; recombinant HIs-tagged isozymes Tgl4p and Tgl5p from Pichia pastoris [Athenstaedt 2005]
Names used in Saccharomyces cerevisiae: lipase [Athenstaedt 2003]; TAG lipase [Athenstaedt 2005]; Tgl4p [Athenstaedt 2005]; Tgl5p [Athenstaedt 2005]; TG lipase 4 [Kurat 2009]; Tgl4 [Kurat 2009]; triacylglycerol lipase 4 [Kurat 2009]; TGl3p [Schmidt 2013, Koch 2014]; Ayr1p [Ploier 2013]; TG lipase [Ploier 2013]

Protein in Scorpio maurus: collected in Tunisia [Zouari 2005]; from Tunisia [Zouari 2007]; studied in [Zouari 2006]
Reaction and mechanism in Scorpio maurus: triacylglycerol + H2O = diacylglycerol + a carboxylate (the enzyme contains an active site serine residue) [Zouari 2005]
Substrates and products in Scorpio maurus: tributyrin + H2O -> dibutyrin + butyrate [Zouari 2005, Zouari 2007, Zouari 2006]; triolein + H2O -> diolein + oleate (olive oil) [Zouari 2005]; tripropionin + H2O -> dipropionin + propionate [Zouari 2005]; olive oil + H2O -> ? [Zouari 2007]; 1,2-sn-dicaprin + H2O -> ? (regio- and stereoselective reaction) [Zouari 2006]; 2,3-sn-dicaprin + H2O -> ? (regio- and stereoselective reaction) [Zouari 2006]; substrate specificity, lipase penetration into the egg-phosphocholine monolayer, overview [Zouari 2006]
Metals and ions in Scorpio maurus: the enzyme contains a single SH group accessible to sulfhydryl reagents and not essential for activity [Zouari 2005]; Ca2+ (dependent on) [Zouari 2007]
Activators (+) in Scorpio maurus: with substrates 1,2-sn- and 2,3-sn-dicaprin, the SDL activity increases with surface pressure [Zouari 2006]; sodium deoxycholate (preincubation of sodium deoxycholate with tributyrin is likely to lower the interfacial energy) [Zouari 2006]
Inhibitors (-) in Scorpio maurus: Cu2+ (strong inhibition with substrate tributyrin) [Zouari 2007]; EDTA (complete inhibition) [Zouari 2007]; Zn2+ (strong inhibition with substrate tribuyrin) [Zouari 2007]; denaturation of the pure SDL at the tributyrin/water interface due to the high interfacial energy [Zouari 2006]
KM in Scorpio maurus: kinetics [Zouari 2005, Zouari 2006]; 17 mM for tributyrin (pH 9.0, 37°C) [Zouari 2005]
kcat in Scorpio maurus: 5370 s-1 for tributyrin (pH 9.0, 37°C) [Zouari 2005]
Specific activity in Scorpio maurus: titrimetric assay method [Zouari 2005]; 5023 µmol/min/mg (purified enzyme) [Zouari 2005]
Source tissue in Scorpio maurus: digestive gland [Zouari 2005, Zouari 2007]; hepatopancreas (annual distribution of SDL activity in hepatopancreas, overview) [Zouari 2007]; hepatopancreas [Zouari 2006]
Post-translational modification in Scorpio maurus: glycoprotein (sugar content about 15% of the molecular mass) [Zouari 2005]
Subunits in Scorpio maurus: monomer (1 * 50000, SDS-PAGE) [Zouari 2005]; amino acid sequence determination by Edman's degradation method [Zouari 2007]; x * 50000, SDS-PAGE [Zouari 2006]
Molecular weight in Scorpio maurus: 50000 Da (gel filtration) [Zouari 2005]; 50000 Da (x * 50000, SDS-PAGE) [Zouari 2006]
pH optimum in Scorpio maurus: 9 [Zouari 2005, Zouari 2007]; 9 (assay at) [Zouari 2006]
pH range in Scorpio maurus: 5-11 (inactive below pH 5.0) [Zouari 2005]
Temperature optimum in Scorpio maurus: 37 °C [Zouari 2005, Zouari 2007]; 37 °C (assay at) [Zouari 2006]
pI in Scorpio maurus: 9.6 (above, the enzyme has a strong basic character unlike digestive lipases, isoelectric focusing) [Zouari 2007]
pH stability in Scorpio maurus: 11 (4 h, 65% remaining activity) [Zouari 2005]
Thermal stability in Scorpio maurus: 55 °C (inactivation above within 5 min) [Zouari 2005]
Stability in Scorpio maurus: denaturation of the pure SDL at the tributyrin/water interface due to the high interfacial energy [Zouari 2006]
Purification in Scorpio maurus: native enzyme 506fold from scorpion digestive glands by anion exchange chromatography, ammonium sulfate fractionation, gel filtration, and cation exchange chromatography to homogeneity [Zouari 2005]; native enzyme from digestive gland to homogeneity [Zouari 2007]; native enzyme to homogeneity from a hepatopancreas by anion exchange chromatography, ammonium sulfate precipitation, gel filtration, and cation exchange chromatography [Zouari 2006]
Names used in Scorpio maurus: lipase [Zouari 2005]; scorpio digestive lipase [Zouari 2005]; SDL [Zouari 2005, Zouari 2007, Zouari 2006]; scorpion digestive lipase [Zouari 2007, Zouari 2006]

References:
[Athenstaedt 2003] Athenstaedt, K.; Daum, G. YMR313c/TGL3 encodes a novel triacylglycerol lipase located in lipid particles of Saccharomyces cerevisiae (2003), J. Biol. Chem., 278, 23317-23323.
[Zouari 2005] Zouari, N.; Miled, N.; Cherif, S.; Mejdoub, H.; Gargouri, Y. Purification and characterization of a novel lipase from the digestive glands of a primitive animal: The scorpion (2005), Biochim. Biophys. Acta, 1726, 67-74.
[Athenstaedt 2005] Athenstaedt, K.; Daum, G. Tgl4p and Tgl5p, two triacylglycerol lipases of the yeast Saccharomyces cerevisiae are localized to lipid particles (2005), J. Biol. Chem., 280, 37301-37309.
[Quyen 2005] Quyen, D.T.; Le, T.T.G.; Nguyen, T.T.; Oh, T.K.; Lee, J.K. High-level heterologous expression and properties of a novel lipase from Ralstonia sp. M1 (2005), Protein Expr. Purif., 39, 97-106.
[Kumar 2005] Kumar, S.; Kikon, K.; Upadhyay, A.; Kanwar, S.S.; Gupta, R. Production, purification, and characterization of lipase from thermophilic and alkaliphilic Bacillus coagulans BTS-3 (2005), Protein Expr. Purif., 41, 38-44.
[Zouari 2007] Zouari, N.; Miled, N.; Rouis, S.; Gargouri, Y. Scorpion digestive lipase: a member of a new invertebrates lipase group presenting novel characteristics (2007), Biochimie, 89, 403-409.
[Zouari 2006] Zouari, N.; Sayari, A.; Miled, N.; Verger, R.; Gargouri, Y. Scorpion digestive lipase: kinetic study using monomolecular film technique (2006), Colloids Surf. B Biointerfaces, 49, 8-14.
[Hardeman 2007] Hardeman, F.; Sjoeling, S. Metagenomic approach for the isolation of a novel low-temperature-active lipase from uncultured bacteria of marine sediment (2007), FEMS Microbiol. Ecol., 59, 524-534.
[Kanwar 2006] Kanwar, S.S.; Ghazi, I.A.; Chimni, S.S.; Joshi, G.K.; Rao, G.V.; Kaushal, R.K.; Gupta, R.; Punj, V. Purification and properties of a novel extracellular thermotolerant metallolipase of Bacillus coagulans MTCC-6375 isolate (2006), Protein Expr. Purif., 46, 421-428.
[Kurat 2009] Kurat, C.F.; Wolinski, H.; Petschnigg, J.; Kaluarachchi, S.; Andrews, B.; Natter, K.; Kohlwein, S.D. Cdk1/Cdc28-dependent activation of the major triacylglycerol lipase Tgl4 in yeast links lipolysis to cell-cycle progression (2009), Mol. Cell, 33, 53-63.
[Uttatree 2010] Uttatree, S.; Winayanuwattikun, P.; Charoenpanich, J. Isolation and characterization of a novel thermophilic-organic solvent stable lipase from Acinetobacter baylyi (2010), Appl. Biochem. Biotechnol., 162, 1362-1376.
[Lan 2011] Lan, D.M.; Yang, N.; Wang, W.K.; Shen, Y.F.; Yang, B.; Wang, Y.H. A novel cold-active lipase from Candida albicans: cloning, expression and characterization of the recombinant enzyme (2011), Int. J. Mol. Sci., 12, 3950-3965.
[Sharma 2012] Sharma, P.K.; Singh, K.; Singh, R.; Capalash, N.; Ali, A.; Mohammad, O.; Kaur, J. Characterization of a thermostable lipase showing loss of secondary structure at ambient temperature (2012), Mol. Biol. Rep., 39, 2795-2804.
[Schmidt 2013] Schmidt, C.; Athenstaedt, K.; Koch, B.; Ploier, B.; Daum, G. Regulation of the yeast triacylglycerol lipase TGl3p by formation of nonpolar lipids (2013), J. Biol. Chem., 288, 19939-19948.
[Ploier 2013] Ploier, B.; Scharwey, M.; Koch, B.; Schmidt, C.; Schatte, J.; Rechberger, G.; Kollroser, M.; Hermetter, A.; Daum, G. Screening for hydrolytic enzymes reveals Ayr1p as a novel triacylglycerol lipase in Saccharomyces cerevisiae (2013), J. Biol. Chem., 288, 36061-36072.
[Koch 2014] Koch, B.; Schmidt, C.; Ploier, B.; Daum, G. Modifications of the C terminus affect functionality and stability of yeast triacylglycerol lipase Tgl3p (2014), J. Biol. Chem., 289, 19306-19316.